Pathway: L-rhamnose degradation
Organism: Escherichia coli (strain K12 / MC4100 / BW2952)

Class: Carbohydrate degradation

Sub-pathway: glycerone phosphate from L-rhamnose
Step 1 of 3: L-rhamnose isomerase, gene rhaA (BWG_3573), UniProt C5A071, EC 5.3.1.14
  L-rhamnopyranose = L-rhamnulose [RHEA:23160]
  Cofactors: Mn(2+)
  Location: Cytoplasm
  Function: Catalyzes the interconversion of L-rhamnose and L-rhamnulose.
  Evidence for the pathway: by sequence model
Step 2 of 3: Rhamnulokinase, gene rhaB (BWG_3574), UniProt C5A072, EC 2.7.1.5
  L-rhamnulose + ATP = L-rhamnulose 1-phosphate + ADP + H(+) [RHEA:20117]
  Cofactors: Mg(2+)
  Function: Involved in the catabolism of L-rhamnose (6-deoxy-L-mannose). Catalyzes the transfer of the gamma-phosphate group from ATP to the 1-hydroxyl group of L-rhamnulose to yield L-rhamnulose 1-phosphate.
  Evidence for the pathway: by sequence model
Step 3 of 3: Rhamnulose-1-phosphate aldolase, gene rhaD (BWG_3572), UniProt C5A070, EC 4.1.2.19
  L-rhamnulose 1-phosphate = (S)-lactaldehyde + dihydroxyacetone phosphate [RHEA:19689]
  Cofactors: Zn(2+)
  Location: Cytoplasm
  Evidence for the pathway: by sequence model
